Pathway figure: The molecular regulatory mechanisms of RLKs and PUBs
Paper: Crosstalk and reciprocal regulation of phosphorylation and ubiquitination mediated by receptor-like kinases and U-box E3 ligases during plant growth and environmental stress responses. Gaojian Li, et al. Plant Commun. 2026 Jun 08;7(6). PMC13261658, F1
Automatic matches of the figure's words to Homo sapiens gene names (unchecked): CRK, ABI1

Caption: Schematic overview of the molecular regulatory mechanisms of RLKs and PUBs.Six S-domain receptor-like kinases (SD-RLKs), four lysin motif RLKs, seven leucine-rich repeat RLKs (LRR–RLKs), cysteine-rich RLK4 (CRK4), a chitinase-related RLK (CHRK1), four receptor-like cytoplasmic kinases (RLCKs), and plant U-box E3 ligases (PUBs) form reciprocal regulatory modules based on phosphorylation and ubiquitination. These modules collectively regulate plant immune responses, growth and development, reproductive processes, as well as drought stress responses and abscisic acid (ABA) signaling pathways. Ap, autophagosomes; At, Arabidopsis thaliana; Bn, Brassica napus; C, cytoplasm; Lj, Lotus japonicus; Mt, Medicago truncatula; N, nucleus; Nt, Nicotiana tabacum; Os, Oryza sativa; P, proteasome; PM, plasma membrane; Sl, Solanum lycopersicum; Tp, tonoplast; V, vacuole
